Organism: Methylococcus capsulatus (strain ATCC 33009 / NCIMB 11132 / Bath)

Sub-pathway: L-homocysteine from S-adenosyl-L-homocysteine
Step 1 of 1: Adenosylhomocysteinase, gene ahcY (MCA0138), UniProt Q60CG8, EC 3.13.2.1
  S-adenosyl-L-homocysteine + H2O = L-homocysteine + adenosine [RHEA:21708]
  Cofactors: NAD(+)
  Location: Cytoplasm
  Evidence for the pathway: by sequence model

Pathway: L-homocysteine biosynthesis (amino-acid biosynthesis) in Methylococcus capsulatus (strain ATCC 33009 / NCIMB 11132 / Bath).
